MNXR159977: Very long O-antigen consisting of 100 repeat units group O:47 to lipopolysaccharide ligase

Reaction: Extracellular lipopolysaccharide group O:47 with a very long O antigen polysaccharide + undecaprenyl diphosphate = Periplasmic O antigen group O:47 polysaccharide with a very long chain length (100 repeat units) + Core oligosaccharide lipid A
Not balanced or not checked.
Compounds:
- Extracellular lipopolysaccharide group O:47 with a very long O antigen polysaccharide (MNXM1092143; biggM:LPS47_VL)
- undecaprenyl diphosphate (MNXM1364680; chebi:53042), C55H92O7P2, charge 0, SMILES CC(C)=CCCC(C)=CCCC(C)=CCCC(C)=CCCC(C)=CCCC(C)=CCCC(C)=CCCC(C)=CCCC(C)=CCCC(C)=CCCC(C)=CCOP(=O)(O)OP(=O)(O)O
- Periplasmic O antigen group O:47 polysaccharide with a very long chain length (100 repeat units) (MNXM1092351; biggM:OA47_VL)
- Core oligosaccharide lipid A (MNXM47647; biggM:colipa), C176H307N2O100P4, charge -7, SMILES CCCCCCCCCCCCCC(=O)OC(CCCCCCCCCCC)CC(=O)OC1C(NC(=O)CC(CCCCCCCCCCC)OC(=O)CCCCCCCCCCC)C(OCC2OC(OP(=O)([O-])O)C(NC(=O)CC(O)CCCCCCCCCCC)C(OC(=O)CC(O)CCCCCCCCCCC)C2O)OC(COC2(C(=O)[O-])CC(OC3(C(=O)[O-])CC(OC4(C(=O)[O-])CC(O)C(O)C(C(O)CO)O4)C(OC4OC(C)C(O)C(O)C4O)C(C(O)CO)O3)C(OC3OC(C(O)CO)C(OP(=O)([O-])O)C(OC4OC(C(O)COC5OC(C(O)CO)C(O)C(O)C5O)C(OP(=O)([O-])O)C(OC5OC(COC6OC(CO)C(O)C(O)C6O)C(O)C(OC6OC(CO)C(O)C(O)C6OC6OC(COC7OC(C(O)CO)C(O)C(O)C7O)C(O)C(O)C6O)C5O)C4O)C3O)C(C(O)CO)O2)C1OP(=O)([O-])O

The same reaction in each source database:
- BiGG OA47LVL (Very long O-antigen consisting of 100 repeat units group O:47 to lipopolysaccharide ligase): H+ + Undecaprenyl diphosphate + Extracellular lipopolysaccharide group O:47 with a very long O antigen polysaccharide = Core oligosaccharide lipid A + Periplasmic O antigen group O:47 polysaccharide with a very long chain length (100 repeat units)
